Organism: Homo sapiens
Source: DIANA-TarBase

Experimentally supported targets (50):
ABTB3, ACP3, ACTR1A, AFF4, ANKRD50, ASAP2, ATL3, ATP6V1A, CBL, CD200, CHMP4B, CPD, CUL5, CYFIP1, DUSP10, DYRK2, EFCAB14, ENDOD1, ETS2, FASTKD5, FITM2, GGCT, HNRNPH2, HNRNPM, ICA1,
LUZP1, MAPRE1, MED28, MYORG, NUFIP2, PCSK1, PDE4DIP, PDK1, PIKFYVE, PRKCH, RAB1A, RETREG2, SART3, SLC25A37, SNRNP48, SORL1, SRA1, STAT6, TBC1D15, TMX1, TUBA1A, UBE2V2, VPS37C, ZNF207, ZNF638

microRNA: hsa-miR-216a-5p
